Mechanosensory mechanism
Organism: Caenorhabditis elegans
Source: Armingol 2022

Ligand -> receptor pairs (+ joins subunits):
mec-1 -> mec-4 (ecm-component; ECM protein to DEG/ENaC channel (receptor of ECM mec proteins); literature supported)
mec-5 -> mec-4 (ecm-component; ECM protein to DEG/ENaC channel (receptor of ECM mec proteins); literature supported)
mec-9 -> mec-4 (ecm-component; ECM protein to DEG/ENaC channel (receptor of ECM mec proteins); literature supported)
mec-1 -> mec-10 (ecm-component; ECM protein to DEG/ENaC channel (receptor of ECM mec proteins); literature supported)
mec-5 -> mec-10 (ecm-component; ECM protein to DEG/ENaC channel (receptor of ECM mec proteins); literature supported)
mec-9 -> mec-10 (ecm-component; ECM protein to DEG/ENaC channel (receptor of ECM mec proteins); literature supported)

Ligand-side genes: mec-1; mec-5; mec-9
Receptor genes: mec-10 (Degenerin mec-10); mec-4 (Degenerin mec-4)